Nuclear Envelope (NE) Reassembly

Organism: Homo sapiens
Source: Reactome R-HSA-2995410; GO: mitotic nuclear membrane reassembly (GO:0007084)

Reassembly of the nuclear envelope (NE) around separated sister chromatids begins in late anaphase and is completed in telophase (reviewed by Wandke and Kutay 2013). Characteristic proteins of the inner nuclear membrane and nuclear lamina accumulate at the reforming NE (reviewed by Wandke and Kutay 2013). Concurrently, nuclear pore complexes (NPCs) assemble and insert into the reforming NE, and the NE becomes sealed to reestablish the nucleocytoplasmic diffusion barrier (reviewed by Otsuka and Ellenberg 2018).
PMID: 23498932, 29119545

Part of: Mitotic Anaphase
Sub-pathways:
- Postmitotic nuclear pore complex (NPC) reformation
- Sealing of the nuclear envelope (NE) by ESCRT-III
- Initiation of Nuclear Envelope (NE) Reformation

Participating genes (sub-pathways included) (76): AHCTF1, ANKLE2, BANF1, CC2D1B, CCNB1, CCNB2, CDK1, CHMP2A, CHMP2B, CHMP3, CHMP4A, CHMP4B, CHMP4C, CHMP6, CHMP7, EMD, IST1, KPNB1, LBR, LEMD2, LEMD3, LMNA, LMNB1, NDC1, NUP107, NUP133, NUP155, NUP160, NUP188, NUP205, NUP35, NUP37, NUP43, NUP54, NUP58, NUP62, NUP85, NUP93, NUP98, POM121, PPP2CA, PPP2R1A, PPP2R2A, RAN, RANGAP1, RCC1, SEC13, SEH1L, SIRT2, SPAST, SUMO1, TMPO, TNPO1, TUBA1A, TUBA1B, TUBA1C, TUBA3C, TUBA3D, TUBA3E, TUBA4A, TUBA4B, TUBA8, TUBAL3, TUBB1, TUBB2A, TUBB2B, TUBB3, TUBB4A, TUBB4B, TUBB6, TUBB8, TUBB8B, UBE2I, VPS4A, VRK1, VRK2